Organism: Mus musculus
Source: CORUM 5.0

Subunits:
- Ncoa6
- Ppara

Complex: Ncoa6-Ppara complex